Complex: GHRHR(SV1)-RAMP2 complex
Species: Homo sapiens
Database: CORUM
Description: Receptor activity-modulating proteins (RAMPs) are accessory molecules that form complexes with specific G protein-coupled receptors (GPCRs) and modulate their functions. RAMPs modulate both G protein dependent and independent signal transduction among the glucagon receptor family members in a receptor-specific manner (PMID: 35256936).
Synonyms: GHRHR splice variant 1-RAMP2 complex
Functions: G-protein alpha-subunit binding; G protein-coupled receptor signaling pathway; cAMP-mediated signaling; arrestin family protein binding
Cell line: COS-7 cells; HEK293A cells
Purification: bioluminescence resonance energy transfer; immunostaining
Reference: PMID 35256936

Subunits (2):
- GHRHR (growth hormone releasing hormone receptor): GHRH receptor splice variant 1
- RAMP2 (receptor activity modifying protein 2): Receptor activity-modifying protein 2
